NOD2: innate immunity interactions
Curated in InnateDB. Organism: Homo sapiens.

- ACAP1 physically interacts with NOD2 (physical interaction). anti tag coimmunoprecipitation, kidney cell line, PMID 17005562; two hybrid, PMID 17005562
- ATG16L1 interacts with NOD2 (physical association; NOD2 dna). anti tag coimmunoprecipitation, epithelial cell, embryonic kidney cell line, PMID 19898471; pull down, PMID 23376921; affinity chromatography technology, PMID 23376921
- BID interacts with NOD2 (physical association). anti tag coimmunoprecipitation, epithelial cell, embryonic kidney cell line, PMID 21552281
- CAD interacts with NOD2 (physical association). anti bait coimmunoprecipitation, epithelial cell, colorectal cancer cell line, PMID 22387394
- COPS6 physically interacts with NOD2 (physical interaction). anti tag coimmunoprecipitation, epithelial cell, cervical cancer cell line, PMID 17337451
- Complex of 3 interactors (physical association). anti bait coimmunoprecipitation, monocyte, peripheral blood, PMID 18684957
- Complex of 3 interactors (physical association). anti tag coimmunoprecipitation, kidney cell line, PMID 19667203
- DUOX2 interacts with NOD2 (physical association). anti tag coimmunoprecipitation, kidney cell line, PMID 19759286; coimmunoprecipitation, epithelial cell, colorectal adenocarcinoma cell line, PMID 19759286
- ERBB2IP interacts with NOD2 (physical association). coimmunoprecipitation, epithelial cell, cervical cancer cell line, PMID 19266573; tandem affinity purification, monocyte, peripheral blood, PMID 19853919; anti bait coimmunoprecipitation, monocyte, peripheral blood, PMID 18684957
- ERBB2IP physically interacts with NOD2 (physical interaction). mass spectrometry studies of complexes, kidney cell line, PMID 16203728; two hybrid, PMID 16203728; anti tag coimmunoprecipitation, kidney cell line, PMID 16203728; coimmunoprecipitation, epithelial cell, colorectal adenocarcinoma cell line, PMID 16203728; two hybrid, PMID 16714539; anti tag coimmunoprecipitation, kidney cell line, PMID 16714539
- NLRP1 physically interacts with NOD2 (physical interaction). coimmunoprecipitation, monocyte, peripheral blood, PMID 18511561; anti tag coimmunoprecipitation, kidney cell line, PMID 18511561
- NOD2 interacts with AAMP (physical association). anti tag coimmunoprecipitation, kidney cell line, PMID 19535145
- NOD2 interacts with ARHGEF7 (physical association). anti bait coimmunoprecipitation, monocyte, peripheral blood, PMID 18684957
- NOD2 interacts with CARD8 (physical association). anti tag coimmunoprecipitation, epithelial cell, kidney, PMID 20385562
- NOD2 interacts with CARD9 (physical association). coimmunoprecipitation, epithelial cell, embryonic kidney cell line, PMID 24960071
- NOD2 interacts with DDX58 (physical association). anti tag coimmunoprecipitation, epithelial cell, embryonic kidney cell line, PMID 21690088
- NOD2 interacts with HNRNPA1 (physical association). anti tag coimmunoprecipitation, epithelial cell, embryonic kidney cell line, PMID 19349988
- NOD2 interacts with HSPA1A (physical association). coimmunoprecipitation, epithelial cell, embryonic kidney cell line, PMID 24790089; fluorescence microscopy, epithelial cell, embryonic kidney cell line, PMID 24790089
- NOD2 interacts with MAPK14 (physical association). anti tag coimmunoprecipitation, epithelial cell, embryonic kidney cell line, PMID 19349988
- NOD2 interacts with NLRP1 (physical association). anti bait coimmunoprecipitation, PMID 18511561; two hybrid, PMID 19337385
- NOD2 interacts with NLRP3 (physical association). two hybrid, PMID 19337385; anti tag coimmunoprecipitation, kidney cell line, PMID 19337385
- NOD2 interacts with OAS2 (physical association). coimmunoprecipitation, monocyte, peripheral blood, PMID 19853919; tandem affinity purification, monocyte, peripheral blood, PMID 19853919
- NOD2 interacts with RAC1 (physical association). anti bait coimmunoprecipitation, monocyte, peripheral blood, PMID 18684957
- NOD2 interacts with RELA (physical association). chromatin immunoprecipitation assay, epithelial cell, embryonic kidney cell line, PMID 20436512
- NOD2 interacts with TRIM27 (physical association). anti tag coimmunoprecipitation, epithelial cell, embryonic kidney cell line, PMID 22829933; affinity chromatography technology, PMID 22829933; anti bait coimmunoprecipitation, PMID 22829933; two hybrid, PMID 22829933
- NOD2 physically associates with NOD2 (physical association). two hybrid, PMID 19337385; affinity chromatography technology, PMID 23437331
- NOD2 physically interacts with CARD9 (physical interaction). anti tag coimmunoprecipitation, kidney cell line, PMID 17187069
- NOD2 physically interacts with CASP1 (physical interaction). coimmunoprecipitation, monocyte, peripheral blood, PMID 18511561; anti tag coimmunoprecipitation, kidney cell line, PMID 18511561; anti tag coimmunoprecipitation, kidney cell line, PMID 15107016; coimmunoprecipitation, PMID 15107016
- NOD2 physically interacts with CASP4 (physical interaction). anti tag coimmunoprecipitation, kidney cell line, PMID 18511561
- NOD2 physically interacts with DDX58 (physical interaction). pull down, PMID 21690088
- NOD2 physically interacts with MAP3K14 (physical interaction). anti tag coimmunoprecipitation, kidney cell line, PMID 16552041
- NOD2 physically interacts with MAP3K7 (physical interaction). gst pull down, PMID 17348859; anti tag coimmunoprecipitation, kidney cell line, PMID 15075345; coimmunoprecipitation, monocyte, peripheral blood, PMID 15075345; gst pull down, PMID 15075345; anti tag coimmunoprecipitation, kidney cell line, PMID 17965022; pull down, PMID 17348859; pull down, PMID 15075345
- NOD2 physically interacts with NDUFA13 (physical interaction). two hybrid, PMID 15753091; anti tag coimmunoprecipitation, kidney cell line, PMID 15753091
- NOD2 physically interacts with NLRC4 (physical interaction; NLRC4 dna). anti tag coimmunoprecipitation, kidney cell line, PMID 15107016; coimmunoprecipitation, PMID 15107016
- NOD2 physically interacts with NOD2 (physical interaction). anti tag coimmunoprecipitation, kidney cell line, PMID 16492792
- NOD2 physically interacts with SUGT1 (physical interaction). anti tag coimmunoprecipitation, kidney cell line, PMID 17420470; anti tag coimmunoprecipitation, kidney cell line, PMID 17435760
- RAC1 physically interacts with NOD2 (physical interaction). coimmunoprecipitation, epithelial cell, colonic adenocarcinoma cell line, PMID 17356065
- RIPK2 interacts with NOD2 (physical association). coimmunoprecipitation, epithelial cell, cervical cancer cell line, PMID 19266573; anti tag coimmunoprecipitation, kidney cell line, PMID 19464198; two hybrid, PMID 19337385; affinity chromatography technology, PMID 11087742; affinity chromatography technology, PMID 15620648; affinity chromatography technology, PMID 21123652; affinity chromatography technology, PMID 19592251; coimmunoprecipitation, PMID 11087742; affinity chromatography technology, PMID 21097508; affinity chromatography technology, PMID 22607974; coimmunoprecipitation, epithelial cell, embryonic kidney cell line, PMID 24790089; anti tag coimmunoprecipitation, PMID 22829933
- RIPK2 interacts with NOD2 (physical association). two hybrid, PMID 16714539; anti tag coimmunoprecipitation, kidney cell line, PMID 16552041; anti tag coimmunoprecipitation, kidney cell line, PMID 16492792; anti tag coimmunoprecipitation, kidney cell line, PMID 17054981; coimmunoprecipitation, PMID 11087742
- SQSTM1 interacts with NOD2 (physical association). anti tag coimmunoprecipitation, epithelial cell, embryonic kidney cell line, PMID 23437331; affinity chromatography technology, PMID 23437331
- VDR interacts with NOD2 (physical association; NOD2 dna). chromatin immunoprecipitation assays, squamous epithelial cell, oral squamous cell carcinoma cell line, PMID 19948723